Drug: Vonoprazan fumarate (JAN/USAN)
KEGG drug D10466
Also called: Takecab (TN); Voquezna (TN)

[Properties]
- Formula: C17H16FN3O2S. C4H4O4
- Exact mass: 461.1057
- Mol weight: 461.47

[Efficacy]
- Anti-ulcerative, Proton pump inhibitor

[Diseases]
- Erosive esophagitis
- Helicobacter pylori infection

[Targets]
- ATP4

[Pathways of the targets]
- Collecting duct acid secretion (hsa04966)
- Gastric acid secretion (hsa04971)

[Metabolism]
- Enzyme: CYP3A4; CYP2B6, CYP2C19, CYP2D6

[Class]
- Gastrointestinal agent
- DG01975  Agents for peptic ulcer
- DG01646  Proton pump inhibitor (PPI)
- Metabolizing enzyme substrate
- DG02919  CYP2B6 substrate
- DG01639  CYP2C19 substrate
- DG01644  CYP2D6 substrate
- DG01633  CYP3A/CYP3A4 substrate
- DG02913  CYP3A4 substrate

[Classification]
- Anatomical Therapeutic Chemical (ATC) classification > A ALIMENTARY TRACT AND METABOLISM > A02 DRUGS FOR ACID RELATED DISORDERS > A02B DRUGS FOR PEPTIC ULCER AND GASTRO-OESOPHAGEAL REFLUX DISEASE (GORD) > A02BC Proton pump inhibitors > A02BC08 Vonoprazan
- USP drug classification > Gastrointestinal Agents > Gastrointestinal Agents, Other > Vonoprazan
- Therapeutic category of drugs in Japan > 2  Agents affecting individual organs > 23  Digestive organ agents > 232  Peptic ulcer agents > 2329  Others
- Drug groups > Gastrointestinal agent > DG01975  Agents for peptic ulcer > DG01646  Proton pump inhibitor (PPI) > DG03104  Vonoprazan
- Drug groups > Metabolizing enzyme substrate > DG02919  CYP2B6 substrate > DG03104  Vonoprazan
- Drug groups > Metabolizing enzyme substrate > DG01639  CYP2C19 substrate > DG03104  Vonoprazan
- Drug groups > Metabolizing enzyme substrate > DG01644  CYP2D6 substrate > DG03104  Vonoprazan
- Drug groups > Metabolizing enzyme substrate > DG01633  CYP3A/CYP3A4 substrate > DG02913  CYP3A4 substrate > DG03104  Vonoprazan
- Drug classes > Gastrointestinal agent > DG01646  Proton pump inhibitor (PPI)
- Target-based classification of drugs > Enzymes > Hydrolases (EC3) > ATPase > ATP4
- New drug approvals in Japan [br08318.html] > Drugs with new active ingredients
- New drug approvals in the USA, Europe and Japan [br08328.html] > Approval dates by FDA, EMA and PMDA
- Drug metabolizing enzymes and transporters [br08309.html] > Drug metabolizing enzymes

[Comment]
- Potassium competitive acid blocker (P-CAB)
- Therapeutic category: 2329
- ATC code: A02BC08
- Chemical structure group: DG03104
- Product (DG03104): D10466<JP/US>
- Product (mixture): D10774<JP> D10775<JP> D11804<JP>

[Cross-references]
- CAS: 881681-01-2
- PubChem: 172232559
